Curated chemical-gene interactions, Comparative Toxicogenomics Database
Organism: Rattus norvegicus

Interactions in context:
- the compound inhibits the reaction [INS1 protein inhibits the reaction [Epinephrine results in increased transport of Fatty Acids, Nonesterified]] (PMID 15172182)

Compound: hydroxy-2-naphthalenyl-methyl phosphonic acid trisacetoxymethylester (MeSH C519736)
